# G-protein coupled receptor-associated protein LMBRD2
KEGG ortholog K28261
Symbol: LMBRD2

[Diseases]
* Developmental delay with neuropsychiatric disorders (H02685)

[Functional classification]
* KEGG Orthology (KO) > Not Included in Pathway or Brite > Unclassified: signaling and cellular processes > Signaling proteins

[Genes in model organisms]
* Homo sapiens (human): LMBRD2
* Mus musculus (house mouse): Lmbrd2
* Drosophila melanogaster (fruit fly): CG8135
* Caenorhabditis elegans (nematode): C47G2.4
* Arabidopsis thaliana (thale cress): AT5G65290
* Rattus norvegicus (rat): Lmbrd2
* Danio rerio (zebrafish): lmbrd2b, lmbrd2a
* Schizosaccharomyces pombe (fission yeast): lmb1
* Oryza sativa japonica (Japanese rice): 4330787, 4340506

[Cross-references]
* TC: 9.A.54.3

[References]
* Paek J et al. Multidimensional Tracking of GPCR Signaling via Peroxidase-Catalyzed Proximity Labeling. Cell 169:338-349.e11 (2017) doi:10.1016/j.cell.2017.03.028
